Dexamethasone phosphate
KEGG drug D07802
Also called: Decadron-phosphate (TN)

[Properties]
Formula: C22H30FO8P
Exact mass: 472.1662
Mol weight: 472.44

[Efficacy]
Anti-inflammatory, Glucocorticoid receptor agonist

[Targets]
NR3C1 (GR)

[Pathways of the targets]
Neuroactive ligand-receptor interaction (hsa04080)

[Metabolism]
Enzyme: CYP3A4

[Interactions]
CYP induction: CYP3A4

[Class]
Anti-inflammatory
DG01955  Corticosteroid
DG02068  Glucocorticoid
Metabolizing enzyme substrate
DG01633  CYP3A/CYP3A4 substrate
DG02913  CYP3A4 substrate
Metabolizing enzyme inducer
DG02853  CYP3A/CYP3A4 inducer
DG01635  CYP3A4 inducer

[Classification]
Anatomical Therapeutic Chemical (ATC) classification > A ALIMENTARY TRACT AND METABOLISM > A01 STOMATOLOGICAL PREPARATIONS > A01A STOMATOLOGICAL PREPARATIONS > A01AC Corticosteroids for local oral treatment > A01AC02 Dexamethasone
Anatomical Therapeutic Chemical (ATC) classification > C CARDIOVASCULAR SYSTEM > C05 VASOPROTECTIVES > C05A AGENTS FOR TREATMENT OF HEMORRHOIDS AND ANAL FISSURES FOR TOPICAL USE > C05AA Corticosteroids > C05AA09 Dexamethasone
Anatomical Therapeutic Chemical (ATC) classification > D DERMATOLOGICALS > D07 CORTICOSTEROIDS, DERMATOLOGICAL PREPARATIONS > D07A CORTICOSTEROIDS, PLAIN > D07AB Corticosteroids, moderately potent (group II) > D07AB19 Dexamethasone
Anatomical Therapeutic Chemical (ATC) classification > D DERMATOLOGICALS > D07 CORTICOSTEROIDS, DERMATOLOGICAL PREPARATIONS > D07X CORTICOSTEROIDS, OTHER COMBINATIONS > D07XB Corticosteroids, moderately potent, other combinations > D07XB05 Dexamethasone
Anatomical Therapeutic Chemical (ATC) classification > D DERMATOLOGICALS > D10 ANTI-ACNE PREPARATIONS > D10A ANTI-ACNE PREPARATIONS FOR TOPICAL USE > D10AA Corticosteroids, combinations for treatment of acne > D10AA03 Dexamethasone
Anatomical Therapeutic Chemical (ATC) classification > H SYSTEMIC HORMONAL PREPARATIONS, EXCL. SEX HORMONES AND INSULINS > H02 CORTICOSTEROIDS FOR SYSTEMIC USE > H02A CORTICOSTEROIDS FOR SYSTEMIC USE, PLAIN > H02AB Glucocorticoids > H02AB02 Dexamethasone
Anatomical Therapeutic Chemical (ATC) classification > R RESPIRATORY SYSTEM > R01 NASAL PREPARATIONS > R01A DECONGESTANTS AND OTHER NASAL PREPARATIONS FOR TOPICAL USE > R01AD Corticosteroids > R01AD03 Dexamethasone
Anatomical Therapeutic Chemical (ATC) classification > S SENSORY ORGANS > S01 OPHTHALMOLOGICALS > S01B ANTIINFLAMMATORY AGENTS > S01BA Corticosteroids, plain > S01BA01 Dexamethasone
Anatomical Therapeutic Chemical (ATC) classification > S SENSORY ORGANS > S01 OPHTHALMOLOGICALS > S01C ANTIINFLAMMATORY AGENTS AND ANTIINFECTIVES IN COMBINATION > S01CB Corticosteroids/antiinfectives/mydriatics in combination > S01CB01 Dexamethasone
Anatomical Therapeutic Chemical (ATC) classification > S SENSORY ORGANS > S02 OTOLOGICALS > S02B CORTICOSTEROIDS > S02BA Corticosteroids > S02BA06 Dexamethasone
Anatomical Therapeutic Chemical (ATC) classification > S SENSORY ORGANS > S03 OPHTHALMOLOGICAL AND OTOLOGICAL PREPARATIONS > S03B CORTICOSTEROIDS > S03BA Corticosteroids > S03BA01 Dexamethasone
Drug groups > Anti-inflammatory > DG01955  Corticosteroid > DG02068  Glucocorticoid > DG00011  Dexamethasone
Drug groups > Metabolizing enzyme substrate > DG01633  CYP3A/CYP3A4 substrate > DG02913  CYP3A4 substrate > DG00011  Dexamethasone
Drug groups > Metabolizing enzyme inducer > DG02853  CYP3A/CYP3A4 inducer > DG01635  CYP3A4 inducer > DG00011  Dexamethasone
Target-based classification of drugs > Nuclear receptors > Estrogen like receptors > 3-Ketosteroid receptor > NR3C1 (GR)
Drug metabolizing enzymes and transporters [br08309.html] > Drug metabolizing enzymes

[Comment]
ATC code: A01AC02 C05AA09 D07AB19 D07XB05 D10AA03 H02AB02 R01AD03 S01BA01 S01CB01 S02BA06 S03BA01
Chemical structure group: DG00011
Product (DG00011): D00292<JP/US> D00975<JP/US> D01510<JP> D01615<JP> D01632<JP> D01948<JP> D07073<JP>

[Cross-references]
CAS: 312-93-6
PubChem: 96024499
PDB-CCD: 3T5[PDBj]
LigandBox: D07802
J-GLOBAL: J5.658H
